Structure of the neurovascular unit (NVU) with particular attention to the glucose metabolism impairment
Oxidative-Antioxidant Imbalance and Impaired Glucose Metabolism in Schizophrenia. Amira Bryll, et al. Biomolecules. 2020 Mar;10(3):384. PMC7175146, F2

Structure of the neurovascular unit (NVU) with particular attention to the glucose metabolism impairment. (A) NVU contains the blood-brain barrier (BBB) which consists of many different cells including astrocytes, pericytes, neurons, microglia, and endothelial cells. The brain cells can work with each other when metabolic demand on glucose and other substrates is enough. BBB provides crossing of important substrates for mitochondrial metabolism, e.g., glucose, removal of toxic superoxides, e.g., carbon dioxide, and reduce access to the brain of potentially damaging molecules in the bloodstream, e.g., some drugs. BBB constitutes a protection against harmful factors due to the mechanisms of active intercellular transport or control by proteins transporting energy substrates located in the vascular endothelial cell membrane (e.g., GLUT1). (B) Intracellular transport is regulated by protein complexes located between endothelial cells, i.e., ESAM, AQP4, GLUT1, PECAM, JAMs, VE-cadherin, peripheral proteins of tight junctions (ZO1÷3), claudine (3, 5, 12), and occludin. GLUT3 is seen in neurons, and GLUT1 in endothelial cells; GLUT2 is a glucose sensor present in the hypothalamus in the brain. In the course of schizophrenia, the GLUT1 translocation process, and thus glucose transport, is impaired, among others due to the effect of harmful oxidative stress, inappropriate mitochondrial metabolism, and impaired mTOR pathway. BBB also regulates the exchange of other components, e.g., calcium, elements of the immune system, or indicators of neurobiochemical focal lesions, i.e., S100β protein. Tight connections in the brains of schizophrenic patients can be broken due to the presence of claudin-5-deficient areas. Their expression is reduced in the prefrontal cortex and they are absent along the blood vessels, which may be associated with the penetration of S100β through BBB and, consequently, with a disorder of brain homeostasis. Abbreviations: AQP4: Aquaporin 4; BBB: Blood-brain barrier; ESAM: Endothelial cell-selective adhesion molecule; GLUT1: Insulin-independent glucose transporter; JAM: Junctional adhesion molecule; NVU: Neurovascular unit; PECAM: Platelet-endothelial cell adhesion molecule; VE-cadherin: Vascular endothelial cadherin; ZO1÷3: (B) Peripheral proteins of tight junctions (zonula occludens).

Text mining of the figure suggests these Homo sapiens genes: AQP4, CDH5, S100B
